# (9R,10R)-Dihydroxyoctadecanoic acid
KEGG compound C08314
Also called: 9,10-Dihydroxystearic acid

## Properties
Formula: C18H36O4
Exact mass: 316.2614
Mol weight: 316.48

## Classification
Lipids > FA  Fatty acyls > FA01 Fatty Acids and Conjugates > FA0105 Hydroxy fatty acids

## Cross-references
CAS: 120-87-6
PubChem: 10512
ChEBI: 229813
LIPIDMAPS: LMFA01050527
KNApSAcK: C00000392 C00001214
J-GLOBAL: J10.071D
